A compound

Properties
* Formula: C15H20O2
* Exact mass: 232.1463
* Mol weight: 232.32

The compound described above: Atractylenolide II
KEGG compound C17886

Cross-references
* PubChem: 163311881
* KNApSAcK: C00012887
